2-deoxy-D-ribose 1-phosphate degradation in Sodalis glossinidius (strain morsitans)

Class: Carbohydrate degradation

Sub-pathway: D-glyceraldehyde 3-phosphate and acetaldehyde from 2-deoxy-alpha-D-ribose 1-phosphate
Step 1 of 2: Phosphopentomutase, gene deoB (SG0396), UniProt Q2NW04, EC 5.4.2.7
  2-deoxy-alpha-D-ribose 1-phosphate = 2-deoxy-D-ribose 5-phosphate [RHEA:27658]
  alpha-D-ribose 1-phosphate = D-ribose 5-phosphate [RHEA:18793]
  Cofactors: Mn(2+)
  Location: Cytoplasm
  Evidence for the pathway: by sequence model
